Pathway figure: Schematic for the mechanism by which PGAM1 functions to promote the malignant phenotypes of BC via the Wnt/Beta-Catenin signaling pathway
Paper: PGAM1: a potential therapeutic target mediating Wnt/β-catenin signaling drives breast cancer progression. Yongxuan Wang, et al. Discov Oncol. 2025 Dec;16(NA). PMC11814419, F6
Possible Homo sapiens genes, matched automatically to the figure's text: PGAM1, CTNNB1, GSK3B, APC

Caption: Schematic for the mechanism by which PGAM1 functions to promote the malignant phenotypes of BC via the Wnt/β-Catenin signaling pathway. PGAM1 inhibits GSK3β and activates β-Catenin expression; the active β-Catenin modulates target gene expression through relocating into the nucleus and binding to the promoters of proliferation- and migration-related genes. The Figure was created by BioRender (https://www.biorender.com/)
